Organism: Nitrosococcus oceani (strain ATCC 19707 / BCRC 17464 / JCM 30415 / NCIMB 11848 / C-107)

Member: Phosphomethylpyrimidine synthase, gene thiC (Noc_2828), UniProt Q3J7C1, EC 4.1.99.17
  5-amino-1-(5-phospho-beta-D-ribosyl)imidazole + S-adenosyl-L-methionine = 4-amino-2-methyl-5-(phosphooxymethyl)pyrimidine + CO + 5'-deoxyadenosine + formate + L-methionine + 3 H(+) [RHEA:24840]
  Cofactors: [4Fe-4S] cluster
  Function: Catalyzes the synthesis of the hydroxymethylpyrimidine phosphate (HMP-P) moiety of thiamine from aminoimidazole ribotide (AIR) in a radical S-adenosyl-L-methionine (SAM)-dependent reaction.
  Evidence for the pathway: by sequence model
Member: Thiazole synthase, gene thiG (Noc_1633), UniProt Q3JAP1, EC 2.8.1.10
  [ThiS sulfur-carrier protein]-C-terminal-Gly-aminoethanethioate + 2-iminoacetate + 1-deoxy-D-xylulose 5-phosphate = [ThiS sulfur-carrier protein]-C-terminal Gly-Gly + 2-[(2R,5Z)-2-carboxy-4-methylthiazol-5(2H)-ylidene]ethyl phosphate + 2 H2O + H(+) [RHEA:26297]
  Location: Cytoplasm
  Evidence for the pathway: by sequence model

Sub-pathway: thiamine phosphate from 4-amino-2-methyl-5-diphosphomethylpyrimidine and 4-methyl-5-(2-phosphoethyl)-thiazole
Step 1 of 1: Thiamine-phosphate synthase, gene thiE (Noc_0604), UniProt Q3JDH3, EC 2.5.1.3
  2-[(2R,5Z)-2-carboxy-4-methylthiazol-5(2H)-ylidene]ethyl phosphate + 4-amino-2-methyl-5-(diphosphooxymethyl)pyrimidine + 2 H(+) = thiamine phosphate + CO2 + diphosphate [RHEA:47844]
  2-(2-carboxy-4-methylthiazol-5-yl)ethyl phosphate + 4-amino-2-methyl-5-(diphosphooxymethyl)pyrimidine + 2 H(+) = thiamine phosphate + CO2 + diphosphate [RHEA:47848]
  4-methyl-5-(2-phosphooxyethyl)-thiazole + 4-amino-2-methyl-5-(diphosphooxymethyl)pyrimidine + H(+) = thiamine phosphate + diphosphate [RHEA:22328]
  Cofactors: Mg(2+)
  Function: Condenses 4-methyl-5-(beta-hydroxyethyl)thiazole monophosphate (THZ-P) and 2-methyl-4-amino-5-hydroxymethyl pyrimidine pyrophosphate (HMP-PP) to form thiamine monophosphate (TMP).
  Evidence for the pathway: by sequence model

Pathway: thiamine diphosphate biosynthesis (cofactor biosynthesis) in Nitrosococcus oceani (strain ATCC 19707 / BCRC 17464 / JCM 30415 / NCIMB 11848 / C-107).
